MNXR186095: anthocyanidin 3-O-glucoside 2''-O-glucosyltransferase

Reaction: UDP + H(+) + Anthocyanidin-3-O-sophorosides = UDP-alpha-D-glucose + Anthocyanidin-3-O-beta-D-glucosides
Mass and charge balanced.
Compounds:
- UDP (MNXM1102128; chebi:58223), C9H11N2O12P2, charge -3, SMILES O=C1C=CN([C@@H]2O[C@H](COP(=O)([O-])OP(=O)([O-])[O-])[C@@H](O)[C@H]2O)C(=O)N1
- H(+) (MNXM1; mnx:PROTON), H, charge 1, SMILES [H+]
- Anthocyanidin-3-O-sophorosides (MNXM744189; seedM:cpd36221), C27H22O12*9, charge 1, SMILES [*]C1=C([*])C([*])=C(C2=[O+]C3=C([*])C([*])=C([*])C([*])=C3C=C2O[C@@H]2O[C@H](CO)[C@@H](O)[C@H](O)[C@H]2O[C@@H]2O[C@H](CO)[C@@H](O)[C@H](O)[C@H]2O)C([*])=C1[*]
- UDP-alpha-D-glucose (MNXM1364019; chebi:58885), C15H22N2O17P2, charge -2, SMILES O=C1C=CN([C@@H]2O[C@H](COP(=O)([O-])OP(=O)([O-])O[C@H]3O[C@H](CO)[C@@H](O)[C@H](O)[C@H]3O)[C@@H](O)[C@H]2O)C(=O)N1
- Anthocyanidin-3-O-beta-D-glucosides (MNXM491515; seedM:cpd22373), C21H12O7*9, charge 1, SMILES [*]C1=C([*])C([*])=C(C2=[O+]C3=C([*])C([*])=C([*])C([*])=C3C=C2O[C@@H]2O[C@H](CO)[C@@H](O)[C@H](O)[C@H]2O)C([*])=C1[*]
EC numbers: 2.4.1.297 (anthocyanidin 3-O-glucoside 2''-O-glucosyltransferase)

The same reaction in each source database:
- ModelSEED rxn45086: UDP-glucose + Anthocyanidin-3-O-beta-D-glucosides = UDP + Anthocyanidin-3-O-sophorosides
